Lysosomal–autophagy pathway
Targeting the lysosome in cancer. Shengfu Piao, et al. Ann N Y Acad Sci. ;1371(1):45-54. PMC4879098, F1

Overview of the lysosomal–autophagy pathway. TFEB regulates both autophagy and lysosome biogenesis. After LMP, cathepsin initiates both caspase-dependent and -independent lysosomal cell death, as well as necroptosis. The lysosome is the final destination of the lysosomal–autophagy pathway, and drugs targeting the lysosome in cancer not only disable all pathways of autophagy but also block both apoptotic and lysosomal cell death. Abbreviations: M6pR, mannose 6-phosphate receptor; PLA2, phospholipases A2; ROS, reactive oxygen species; LMP, lysosomal membrane permeabilization; HSP70, heat shock protein 70; CMA, chaperone-mediated autophagy; TFEB, transcription factor EB; PES, 2-phenylethynesulfonamide; LMP-1 and LMP-2, lysosome-associated membrane protein-1 and -2; ASM, acid sphingomyelinase; CAD, cationic amphiphilic drug.

Candidate Homo sapiens genes, from OCR of the figure and alias matching: BAX, BID, CAD, M6PR, LAMP1
